nucleoside-diphosphate kinase
Rhea reaction RHEA:30939

Enzyme classification: EC 2.7.4.6, nucleoside-diphosphate kinase
Equation: dIDP + ATP = dITP + ADP
Left side:
- dIDP [2'-deoxyinosine 5'-diphosphate(3−)]: CHEBI:62286; formula C10H11N4O10P2, charge -3; SMILES O=c1[nH]cnc2c1ncn2[C@H]1C[C@H](O)[C@@H](COP(=O)([O-])OP(=O)([O-])[O-])O1
- ATP [ATP(4−)]: CHEBI:30616; formula C10H12N5O13P3, charge -4; SMILES Nc1ncnc2c1ncn2[C@@H]1O[C@H](COP(=O)([O-])OP(=O)([O-])OP(=O)([O-])[O-])[C@@H](O)[C@H]1O
Right side:
- dITP [dITP(4−)]: CHEBI:61382; formula C10H11N4O13P3, charge -4; SMILES O=c1[nH]cnc2c1ncn2[C@H]1C[C@H](O)[C@@H](COP(=O)([O-])OP(=O)([O-])OP(=O)([O-])[O-])O1
- ADP [ADP(3−)]: CHEBI:456216; formula C10H12N5O10P2, charge -3; SMILES Nc1ncnc2c1ncn2[C@@H]1O[C@H](COP(=O)([O-])OP(=O)([O-])[O-])[C@@H](O)[C@H]1O
Reaction SMILES (left to right): O=C1NC=NC2=C1N=CN2[C@H]1C[C@H](O)[C@@H](COP(=O)([O-])OP(=O)([O-])[O-])O1.NC1=NC=NC2=C1N=CN2[C@@H]1O[C@H](COP(=O)([O-])OP(=O)([O-])OP(=O)([O-])[O-])[C@@H](O)[C@H]1O>>O=C1NC=NC2=C1N=CN2[C@H]1C[C@H](O)[C@@H](COP(=O)([O-])OP(=O)([O-])OP(=O)([O-])[O-])O1.NC1=NC=NC2=C1N=CN2[C@@H]1O[C@H](COP(=O)([O-])OP(=O)([O-])[O-])[C@@H](O)[C@H]1O
Status: approved, chemically balanced.
Cross-references: KEGG R03530; MetaCyc RXN-14228
Specific form of: a 2'-deoxyribonucleoside 5'-diphosphate + ATP = a 2'-deoxyribonucleoside 5'-triphosphate + ADP (RHEA:44640)
